# C1y-C5x:*-*:C1y+C5x+O1a-C1y+C1y+O5x; C5x-C1y:*-*:C1y+C1y+O5x-C1y+C5x+O1a
KEGG reaction class RC01513 (atom-type changes at the reaction centre, the different atoms and the matched atoms)

Substrate-product pairs:
  dTDP-4-oxo-6-deoxy-D-glucose / dTDP-3-dehydro-6-deoxy-alpha-D-galactopyranose
  dTDP-4-oxo-6-deoxy-D-glucose / dTDP-3-oxo-6-deoxy-D-glucose
  2,4,6/3,5-Pentahydroxycyclohexanone / 1-Keto-D-chiro-inositol

Reactions:
  dTDP-4-oxo-6-deoxy-D-glucose <=> dTDP-3-dehydro-6-deoxy-alpha-D-galactopyranose (R09904)
  dTDP-4-oxo-6-deoxy-D-glucose <=> dTDP-3-oxo-6-deoxy-D-glucose (R06424)
  1-Keto-D-chiro-inositol <=> 2,4,6/3,5-Pentahydroxycyclohexanone (R09952)

Pathways:
  Polyketide sugar unit biosynthesis (rn00523)
  Biosynthesis of various nucleotide sugars (rn00541)
  Inositol phosphate metabolism (rn00562)
  Metabolic pathways (rn01100)
  Biosynthesis of secondary metabolites (rn01110)
  Microbial metabolism in diverse environments (rn01120)
  Biosynthesis of nucleotide sugars (rn01250)

Orthologs:
  2-keto-myo-inositol isomerase [EC:5.3.99.11] (K06606)
  TDP-4-oxo-6-deoxy-alpha-D-glucose-3,4-oxoisomerase [EC:5.3.2.4] (K19853)
  TDP-4-oxo-6-deoxy-alpha-D-glucose-3,4-oxoisomerase [EC:5.3.2.3] (K20679)
  TDP-4-oxo-6-deoxy-alpha-D-glucose-3,4-oxoisomerase [EC:5.3.2.4] (K24249)
